Ligand: JAK3 inhibitor 32
Type: synthetic organic

Targets:
Janus kinase 1 [JAK1] (inhibitor, inhibition; pIC50 5.6; human; PMID 30423248)
Janus kinase 2 [JAK2] (inhibitor, inhibition; pIC50 5.5; human; PMID 30423248)
Janus kinase 3 [JAK3] (inhibitor, inhibition, selective; pIC50 8.0; human; PMID 30423248)
tyrosine kinase 2 [TYK2] (inhibitor, inhibition; pIC50 5.0; human; PMID 30423248)